MNXR206073: reaction in the MetaNetX namespace

Reaction: Methionyl-Phenylalanyl-Arginine + 2 H2O = L-methionine + L-arginine + L-phenylalanine
Mass and charge balanced.

The same reaction in each source database:
- VMH METPHEARGr: 2 Water + Methionyl-Phenylalanyl-Arginine => L-arginine + L-methionine + L-phenylalanine
